Canonical Wnt signaling pathway ( Mammalian Wnt signaling pathway Diagram )

Organism: Homo sapiens
Source: INOH (Pathway Commons 12) MI0032982; GO: Wnt signaling pathway (GO:0016055)

Contains the pathways:
- Signaling with Wnt (Canonical) ( Mammalian Wnt signaling pathway Diagram ) (followed by: ; ; )
- Wnt secretory pathway (Canonical) ( Mammalian Wnt signaling pathway Diagram ) (followed by: ; ; )
- Signaling without Wnt (Canonical) ( Mammalian Wnt signaling pathway Diagram )

Evidence (PubMed): 15473860

Steps in order:

Step 1: Translocation
Inputs: Arrow/LRP5/6 [endoplasmic reticulum]
Outputs: Arrow/LRP5/6 [plasma membrane (integral to plasma membrane)]
Regulated by: Boca/Mesd [endoplasmic reticulum]
Where:
  Arrow/LRP5/6: family of Homo sapiens LRP6, LRP5; Drosophila melanogaster arr
  Boca/Mesd: family of Drosophila melanogaster boca
Evidence (PubMed): 12581524, 15473860, 12581525
Leads to: step 4, step 2

Step 2: Binding
Inputs: Arrow/LRP5/6 [plasma membrane (integral to plasma membrane)] + Dkk [extracellular region] + Kremen [plasma membrane (integral to plasma membrane)]
Outputs: Dkk:Arrow/LRP5/6:Kremen [plasma membrane]
Where:
  Dkk: any of DKK4, DKK3, DKK1, DKK2
  Kremen: any of KREMEN1, KREMEN2
  Dkk:Arrow/LRP5/6:Kremen = complex of Arrow/LRP5/6, Kremen, Dkk
Evidence (PubMed): 12050670, 15473860
Leads to: step 3

Step 3: Translocation
Inputs: Arrow/LRP5/6 [plasma membrane (integral to plasma membrane)]
Outputs: Arrow/LRP5/6 [endosome]
Evidence (PubMed): 12050670, 15473860

Step 4: Binding
Inputs: Arrow/LRP5/6 [plasma membrane (integral to plasma membrane)] + Wise (IMR_0001162) [extracellular region]
Outputs: Wise:Arrow/LRP5/6 {form 1} [plasma membrane]
Where:
  Wise:Arrow/LRP5/6 {form 1} = complex of Arrow/LRP5/6, Wise (IMR_0001162)
Evidence (PubMed): 12900447, 15473860

Step 5: Binding
Inputs: Chibby + beta-catenin
Outputs: beta-catenin:Chibby {form 2}
Compartment: nucleus
Where:
  Chibby: any of CBY1
  beta-catenin: family of Homo sapiens CTNNB1; Caenorhabditis elegans wrm-1; Drosophila melanogaster arm; Xenopus laevis ctnnb1.L
  beta-catenin:Chibby {form 2} = complex of beta-catenin, Chibby
Evidence (PubMed): 12712206, 15473860

Step 6: Binding
Inputs: ICAT + beta-catenin
Outputs: beta-catenin:Chibby {form 1}
Compartment: nucleus
Where:
  ICAT: family of Homo sapiens CTNNBIP1; Xenopus laevis ctnnbip1.L
  beta-catenin:Chibby {form 1} = complex of ICAT, beta-catenin
Evidence (PubMed): 15473860, 10898789

Step 7: Activation
Inputs: NLK [cytosol]
Outputs: NLK [nucleus]
Regulated by: TAK1 [cytosol]
Where:
  NLK: family of Homo sapiens NLK; Caenorhabditis elegans lit-1
  TAK1: family of Homo sapiens MAP3K7; Caenorhabditis elegans mom-4
Evidence (PubMed): 12556497, 15473860, 10488343
Leads to: step 8

Step 8: Phosphorylation reaction
Inputs: TCF
Outputs: TCF_p {phosphorylated}
Compartment: nucleus
Catalysed by: NLK
Where:
  TCF: family of Homo sapiens TCF7, LEF1, TCF7L2, TCF7L1; Caenorhabditis elegans pop-1; Drosophila melanogaster pan; Xenopus laevis tcf7l1.L
  TCF_p: family of Homo sapiens TCF7, LEF1, TCF7L2, TCF7L1; Caenorhabditis elegans pop-1; Drosophila melanogaster pan; Xenopus laevis tcf7l1.L
Evidence (PubMed): 12556497, 15473860, 10380924, 15066285, 10391247
Leads to: step 9

Step 9: Translocation
Inputs: TCF_p {phosphorylated} [nucleus]
Outputs: TCF_p {phosphorylated} [cytosol]
Regulated by: 14-3-3 [cytosol]
Where:
  14-3-3: family of Homo sapiens YWHAZ, YWHAE, YWHAH, YWHAQ, SFN, YWHAB, YWHAG; Caenorhabditis elegans par-5
Evidence (PubMed): 15473860, 15066285

Step 10: Binding
Inputs: Wnt {palmitoylated} [extracellular region] + HSPG [plasma membrane (integral to plasma membrane)]
Outputs: Wnt:HSPG [plasma membrane]
Where:
  Wnt: family of Homo sapiens WNT10A, WNT1, WNT5B, WNT7A, WNT8A, WNT11, WNT10B, WNT7B, WNT4, WNT3A, WNT3, WNT9B, WNT9A, WNT8B, WNT2B, WNT2, WNT16, WNT5A, WNT6; Caenorhabditis elegans mom-2; Drosophila melanogaster wg
  HSPG: any of HSPG2, SDC3, SDC4, GPC1, GPC4, CD44, SDC1, AGRN, SDC2
  Wnt:HSPG = complex of Wnt {palmitoylated}, HSPG
Evidence (PubMed): 10421371, 10978892, 15473860, 2158444

Step 11: Binding
Inputs: SFRP + Wnt {palmitoylated}
Outputs: Wnt:SFRP
Compartment: extracellular region
Where:
  SFRP: any of SFRP4, FRZB, SFRP2
  Wnt:SFRP = complex of Wnt {palmitoylated}, SFRP
Evidence (PubMed): 15473860, 9096311, 8824257

Step 12: Binding
Inputs: Wnt {palmitoylated} + WIF
Outputs: Wnt:WIF
Compartment: extracellular region
Where:
  WIF: any of WIF1
  Wnt:WIF = complex of WIF, Wnt {palmitoylated}
Evidence (PubMed): 10201374, 15473860

Participating genes (sub-pathways included) (96): AGRN, APC, AXIN1, AXIN2, BCL9, BTRC, CBY1, CD44, CREBBP, CSNK1E, CTNNB1, CTNNBIP1, CUL1, DKK1, DKK2, DKK3, DKK4, DVL1, DVL1P1, DVL2, DVL3, EP300, FRAT1, FRAT2, FRZB, FZD1, FZD10, FZD2, FZD3, FZD4, FZD5, FZD6, FZD7, FZD8, FZD9, GPC1, GPC4, GSK3B, HSPG2, IGS_0000036, IGS_0000037, IMR_0001162, IMR_0100839, KREMEN1, KREMEN2, LEF1, LRP5, LRP6, MAP3K7, NLK, O16147, PYGO1, PYGO2, SDC1, SDC2, SDC3, SDC4, SFN, SFRP2, SFRP4, SKP1, SMAD4, SMARCA4, TCF7, TCF7L1, TCF7L2, TLE1, TLE2, TLE3, TLE4, WIF1, WNT1, WNT10A, WNT10B, WNT11, WNT16, WNT2, WNT2B, WNT3, WNT3A, WNT4, WNT5A, WNT5B, WNT6, WNT7A, WNT7B, WNT8A, WNT8B, WNT9A, WNT9B, YWHAB, YWHAE, YWHAG, YWHAH, YWHAQ, YWHAZ
Drosophila melanogaster genes: Apc, Axn, Cul1, Roc1a, SkpA, arm, arr, boca, dsh, fz2, pan, por, slmb, wg
Xenopus laevis genes: apc.L, axin1.L, csnk1e.L, ctnnb1.L, ctnnbip1.L, frat2.S, tcf7l1.L, tle4.S
Caenorhabditis elegans genes: apr-1, lit-1, mom-1, mom-2, mom-4, par-5, pop-1, unc-37, wrm-1